Organism: Escherichia coli O127:H6 (strain E2348/69 / EPEC)

Sub-pathway: L-serine from 3-phospho-D-glycerate
Step 2 of 3: Phosphoserine aminotransferase, gene serC (E2348C_0900), UniProt B7UMZ3, EC 2.6.1.52
  O-phospho-L-serine + 2-oxoglutarate = 3-phosphooxypyruvate + L-glutamate [RHEA:14329]
  4-(phosphooxy)-L-threonine + 2-oxoglutarate = (R)-3-hydroxy-2-oxo-4-phosphooxybutanoate + L-glutamate [RHEA:16573]
  Cofactors: pyridoxal 5'-phosphate
  Location: Cytoplasm
  Function: Catalyzes the reversible conversion of 3-phosphohydroxypyruvate to phosphoserine and of 3-hydroxy-2-oxo-4-phosphonooxybutanoate to phosphohydroxythreonine.
  Evidence for the pathway: by sequence model

Pathway: L-serine biosynthesis (amino-acid biosynthesis) in Escherichia coli O127:H6 (strain E2348/69 / EPEC).
